Pathway: L-homocysteine biosynthesis
Organism: Ralstonia nicotianae (strain ATCC BAA-1114 / GMI1000) (Ralstonia solanacearum)

Class: Amino-acid biosynthesis

Sub-pathway: L-homocysteine from S-adenosyl-L-homocysteine
Step 1 of 1: Adenosylhomocysteinase, gene ahcY (RSc0093), UniProt Q8Y387, EC 3.13.2.1
  S-adenosyl-L-homocysteine + H2O = L-homocysteine + adenosine [RHEA:21708]
  Cofactors: NAD(+)
  Location: Cytoplasm
  Function: May play a key role in the regulation of the intracellular concentration of adenosylhomocysteine.
  Evidence for the pathway: by sequence model
